One-carbon metabolism, transmethylation reactions and DNA demethylation
Emerging Role of One-Carbon Metabolism and DNA Methylation Enrichment on δ-Containing GABAA Receptor Expression in the Cerebellum of Subjects with Alcohol Use Disorders (AUD). Eleonora Gatta, et al. Int J Neuropsychopharmacol. 2017 Dec;20(12):1013-1026. PMC5716183, F1

One-carbon metabolism, transmethylation reactions and DNA demethylation. DNA methylation on specific cytosine moieties is catalyzed by DNA-methyltransferases (DNMTs). This reaction is dependent on the levels of S-adenosyl-methionine (SAM), which is synthesized in the brain by the methionine-adenosyl-transferase (MAT) 2. After the DNA methyl transfer reaction, S-adenosyl-homocysteine (SAH) is formed as a by-product. SAH exerts a feedback inhibitory activity on DNMT and is used as a substrate for the adenosyl homocysteine hydrolase (AHCY) leading to the synthesis of homocysteine. The remethylation of homocysteine to form methionine is catalyzed via the folate cycle, that is, the conversion of folic acid into tetrahydrofolate (THF) and 5,10-methylenete-trahydrofolate (5,10-MTHF). The methylene tetrahydrofolate reductase (MTHFR) will produce 5-methyltetrahydrofolate (5-MTHF) that is used as a substrate by methionine synthase (MTR) to form methionine. The synthesis of methionine may also involve the activation of the betaine homocysteine methyltransferase (BHMT) pathway. DNA demethylation is initiated by ten-eleven-translocase (TET) enzymes that hydroxylate 5-methylcytosine (5mC) forming 5-hydroxymethylcytosine (5hmC). In the end, through a GADD45B coordinated process, 5hmC is deaminated to 5-hydroxyuracil (5hmU) by cytidine deaminases (i.e., AID/APOBECs). The base excision repair (BER) pathway removes 5hmU and substitutes it with cytosine.

Automatic matches of the figure's words to Homo sapiens gene names (unchecked): MTHFR, MTR, BHMT, AHCY, MAT2A, MAT2B, GADD45B
